SSC4D (Homo sapiens): relations recorded in Comparative Toxicogenomics Database

SSC4D is affected by (+)-catechin [PMID 24763279]; 2-palmitoylglycerol [PMID 37199045]; N-methyl-4-phenylpyridinium [PMID 24810058]; benzo[a]pyrene [PMID 22316170, 26238291, 27901495]; bisphenol A [PMID 19371625, 25181051, 30903817]; caffeine [PMID 31195006]; copper(II) sulfate [PMID 19549813]; entinostat [PMID 27188386]; fonofos [PMID 22847954]; genistein [PMID 19371625]; hydrogen peroxide [PMID 20044591]; parathion [PMID 22847954]; rotenone [PMID 29955902]; sunitinib [PMID 31533062]; terbufos [PMID 22847954]; triclosan [PMID 30510588]; tris(2-butoxyethyl) phosphate [PMID 29024780]; urethane [PMID 28818685]; valproic acid [PMID 29154799]; zearalenone [PMID 19371625].